PSMA redirects cell survival signaling from the MAPK to the PI3K-AKT pathways to promote the progression of prostate cancer
PSMA redirects cell survival signaling from the MAPK to the PI3K-AKT pathways to promote the progression of prostate cancer. Leslie Ann Caromile, et al. Sci Signal. ;10(470):eaag3326. PMC5545931, F6

(A) In the canonical pathway, a stable scaffolding complex containing β1 integrin, RACK1, and IGF-1R activates the FAK-Tyr925/GRB2/ERK pathway, leading to tumor cell proliferation, growth, and migration. (B) In WT cells, PSMA expression disrupts two pathways, both of which contribute to activation of the more aggressive, protumor PI3K-AKT pathway. PSMA physically associates with IGF-1R and RACK1, consistent with PSMA disrupting the scaffolding complex, which leads to FAK-Tyr397 hyperphosphorylation (“a”), and PSMA expression reverses the phosphorylation of FAK-Tyr925, which is required for FAK/GRB2 interactions, thus inactivating ERK signal transduction (“b”). (C) Bypassing PSMA interference by directly activating FAK-Tyr925 with extracellular matrix (ECM) rescues activation of FAK-Tyr925 and the GRB2/ERK signaling pathway. (D) The absence of PSMA allows stable IGF-1R/RACK1/β1 integrin complex formation and activation of the FAK-GRB2-ERK canonical pathway, producing less aggressive tumors.

Text mining of the figure suggests these Homo sapiens genes: IGF1R, RACK1, GRB2, PDK1
Text mining of the figure suggests these Mus musculus genes: Rack1, Grb2, Pdk1
